SPT6 promotes origin licensing through MCM helicase loading during initiation of DNA replication
GO-CAM causal activity model. Organism: Saccharomyces cerevisiae S288C.
Gene products: CPX-2944, SPT6

Steps, upstream to downstream:
1. activity of SPT6 [PMID 36924499]
   is causally upstream of or within step 2 (obsolete positive regulation of DNA replication origin binding) [PMID 36924499]
2. obsolete positive regulation of DNA replication origin binding
   input: CPX-2944 [PMID 36924499]
   part of: mitotic DNA replication initiation [PMID 36924499]
3. activity of CPX-2944 [PMID 37872142]
   occurs in: nucleus [PMID 37872142]